TENT5C (family with sequence similarity 46, member C)
Signalling relations curated in SPIKE. Organism: Homo sapiens.

Interacts with: PLK4 (IP) [PMID 16189514]; AP2B1 (IP) [PMID 16189514]; DAZAP2 (IP) [PMID 16189514, 16713569]; TRIP6 (IP) [PMID 16189514, 16713569]